Curated chemical-gene interactions, Comparative Toxicogenomics Database
Organism: Homo sapiens

The compound results in increased expression of mRNA:
- ALB, ALDOB, CP, CYP2E1, CYP3A4, FTL, SLC11A2, SLC40A1, TF, TFRC (PMID 24025710)

The compound results in increased expression of protein:
- FSHB, LHB, SHBG (PMID 8590623)
- CYP3A4 (PMID 24025710)
- SNCA (PMID 18055133)

The compound results in decreased expression of protein:
- ADH5, NOS3 (PMID 24300283)
- CEBPA (PMID 24025710)

The compound results in increased secretion of protein:
- ALB (PMID 24025710)

The compound results in increased activity of protein:
- CYP2E1 (PMID 24025710)

The compound results in increased localization of protein:
- FTL (PMID 24025710)

The compound affects the phosphorylation of protein:
- NOS3 (PMID 24300283)

The compound results in decreased activity of protein:
- UROD (PMID 12030801)

Interactions in context:
- the compound inhibits the reaction [Adenosine Triphosphate results in decreased activity of AKT1 protein] (PMID 24300283)
- the compound inhibits the reaction [ferric citrate results in increased expression of ALB mRNA] (PMID 24025710)
- the compound inhibits the reaction [ferric citrate results in increased secretion of ALB protein] (PMID 24025710)
- ferric citrate inhibits the reaction [the compound results in increased expression of ALB mRNA] (PMID 24025710)
- ferric citrate inhibits the reaction [the compound results in increased secretion of ALB protein] (PMID 24025710)
- the compound inhibits the reaction [ferric citrate results in increased expression of ALDOB mRNA] (PMID 24025710)
- ferric citrate inhibits the reaction [the compound results in increased expression of ALDOB mRNA] (PMID 24025710)
- the compound inhibits the reaction [ferric citrate results in increased expression of CYP2E1 mRNA] (PMID 24025710)
- ferric citrate inhibits the reaction [the compound results in increased expression of CYP2E1 mRNA] (PMID 24025710)
- the compound inhibits the reaction [ferric citrate results in increased expression of CYP3A4 mRNA] (PMID 24025710)
- the compound promotes the reaction [ferric citrate results in increased expression of CYP3A4 protein] (PMID 24025710)
- ferric citrate inhibits the reaction [the compound results in increased expression of CYP3A4 mRNA] (PMID 24025710)
- ferric citrate promotes the reaction [the compound results in increased expression of CYP3A4 protein] (PMID 24025710)
- Clomiphene promotes the reaction [the compound results in increased expression of FSHB protein] (PMID 8590623)
- Clomiphene promotes the reaction [the compound results in increased expression of LHB protein] (PMID 8590623)
- [the compound co-treated with Adenosine Triphosphate] results in increased activity of MAPK1 protein (PMID 24300283)
- the compound inhibits the reaction [Adenosine Triphosphate results in increased activity of MAPK1 protein] (PMID 24300283)
- [the compound co-treated with Adenosine Triphosphate] results in increased activity of MAPK3 protein (PMID 24300283)
- the compound inhibits the reaction [Adenosine Triphosphate results in increased activity of MAPK3 protein] (PMID 24300283)
- Adenosine Triphosphate affects the reaction [the compound affects the phosphorylation of NOS3 protein] (PMID 24300283)
- Adenosine Triphosphate inhibits the reaction [the compound results in decreased expression of NOS3 protein] (PMID 24300283)
- TACR3 SNP results in increased susceptibility to the compound (PMID 18422838)

Effects on cell and tissue processes:
- the compound results in decreased cell population proliferation, in Liver, Cell Line, Tumor (PMID 24025710)
- the compound results in increased iron ion transport, in Liver, Cell Line, Tumor (PMID 24025710)
- the compound results in increased protein nitrosylation, in Human Umbilical Vein Endothelial Cells (PMID 24300283)

Compound: Alcohols (MeSH D000438)
